Iron-sulfur cluster assembly protein 1 (ISU1, UniProt O49627)

Organism: Arabidopsis thaliana

Function
Scaffold protein for the de novo synthesis of iron-sulfur (Fe-S) clusters within mitochondria, which is required for maturation of both mitochondrial and cytoplasmic [2Fe-2S] and [4Fe-4S] proteins (PubMed:15507320, PubMed:17417719). First, a [2Fe-2S] cluster is transiently assembled on the scaffold protein ISCU (ISU1, ISU2 or ISU3). In a second step, the cluster is released from ISCU, transferred to a glutaredoxin, followed by the formation of mitochondrial [2Fe-2S] proteins, the synthesis of [4Fe-4S] clusters and their target-specific insertion into the recipient apoproteins. Cluster assembly on ISCU depends on the function of the cysteine desulfurase complex NFS1-ISD11, which serves as the sulfur donor for cluster synthesis, the iron-binding protein frataxin as the putative iron donor, and the electron transfer chain comprised of ferredoxin reductase and ferredoxin, which receive their electrons from NADH (By similarity)